decaprenoxanthin diglucoside biosynthesis

Organisms with evidence: Corynebacterium glutamicum, Micrococcus luteus, Corynebacterium glutamicum ATCC 13032
Source: MetaCyc
The source copy stores no step order; order and directions below are inferred from shared metabolites.

Identifier: PWY18HP-2
Pathway class: C50 Carotenoid Biosynthesis
Expected taxonomic range: Actinobacteria
Key reactions: flavuxanthin epsilon-cyclase

Reactions in order:
1. prenyl diphosphate + all-trans-lycopene + H2O + an oxidized unknown electron carrier => nonaflavuxanthin + diphosphate + a reduced unknown electron carrier (EC 2.5.1.149; RXN18HP-8)
   enzyme: lycopene elongase/hydratase [Corynebacterium glutamicum], encoded by crtEb (Q93QX2)
   enzyme: lycopene elongase/hydratase (nonaflavuxanthin-forming) [Micrococcus luteus], encoded by crtE2 (C5C7A1)
2. prenyl diphosphate + nonaflavuxanthin + H2O + an oxidized unknown electron carrier => flavuxanthin + diphosphate + a reduced unknown electron carrier (EC 2.5.1.149; RXN18HP-9)
   enzyme: nonaflavuxanthin elongase/hydratase [Corynebacterium glutamicum], encoded by crtEb (Q93QX2)
   enzyme: nonaflavuxanthin elongase/hydratase (flavuxanthin-forming) [Micrococcus luteus], encoded by crtE2 (C5C7A1)
3. flavuxanthin => decaprenoxanthin (EC 5.5.1.M9; RXN18HP-6)
   enzyme: flavuxanthin ε-cyclase [Corynebacterium glutamicum], encoded by crtYf (Q8NSP7) + crtYe (Q8NSP6)
4. UDP-α-D-glucose + decaprenoxanthin => decaprenoxanthin monoglucoside + UDP + H+ (EC 2.4.1.M35; RXN18HP-7)
   enzyme: decaprenoxanthin glucosyltransferase [Corynebacterium glutamicum], encoded by crtX (Q8NSN7)
5. UDP-α-D-glucose + decaprenoxanthin monoglucoside => decaprenoxanthin diglucoside + UDP + H+ (EC 2.4.1.M35; RXN-19174)
   enzyme: decaprenoxanthin monoglucoside glucosyltransferase [Corynebacterium glutamicum], encoded by crtX (Q8NSN7)

Genes (5): crtEb, crtE2, crtYf, crtYe, crtX
